Caption: Synthesis pathway for producing EPS. TPR: tetratricopeptide repeat protein; OPX: outer membrane polysaccharide export; PCP: polysaccharide co-polymerase; GTs: glycosyltransferases, modified from [].
Paper: Recent Advancements in Microbial Polysaccharides: Synthesis and Applications. Yehia A.-G. Mahmoud, et al. Polymers (Basel). 2021 Dec;13(23):4136. PMC8659985, F1
Pathway figure: Recent Advancements in Microbial Polysaccharides: Synthesis and Applications
